3-hydroxyanthranilate 3,4-dioxygenase (gene HAAO, UniProt P46952, HMDBP01128, locus 2p21); also called 3-HAO, 3-hydroxyanthranilate oxygenase, 3-hydroxyanthranilic acid dioxygenase, HAD

Organism: Homo sapiens
Type: enzyme
EC: 1.13.11.6
Location: Cytoplasm
General function: Involved in 3-hydroxyanthranilate 3,4-dioxygenase activity
Specific function: Catalyzes the oxidative ring opening of 3-hydroxyanthranilate to 2-amino-3-carboxymuconate semialdehyde, which spontaneously cyclizes to quinolinate.
Domains: 3-HAO (PF06052)

Reactions
3-Hydroxyanthranilic acid + Oxygen = 2-Amino-3-carboxymuconic acid semialdehyde (experimental data; R02665)

Pathways
Alkaptonuria (SMP00169); Disulfiram Action Pathway (SMP00429); Dopamine beta-hydroxylase deficiency (SMP00498); Hawkinsinuria (SMP00190); Monoamine oxidase-a deficiency (MAO-A) (SMP00533); NAD(+) biosynthesis; Tryptophan metabolism (map00380); Tryptophan metabolism (map00380); Tyrosine metabolism (map00350); Tyrosinemia Type I (SMP00218); Tyrosinemia, transient, of the newborn (SMP00494)

Associated metabolites
3-Hydroxyanthranilic acid; 2-Amino-3-carboxymuconic acid semialdehyde; Fe2+; Oxygen

Gene Ontology
Biological process: NAD biosynthetic process; neuron homeostasis; quinolinate biosynthetic process; response to cadmium ion; response to zinc ion; tryptophan catabolic process
Cellular component: cytosol; mitochondrial membrane
Component: cell part; intracellular part; cytoplasm
Function: ion binding; cation binding; metal ion binding; binding; catalytic activity; transition metal ion binding; oxidoreductase activity; iron ion binding; oxidoreductase activity, acting on single donors with incorporation of molecular oxygen; oxidoreductase activity, acting on single donors with incorporation of molecular oxygen, incorporation of two atoms of oxygen; 3-hydroxyanthranilate 3,4-dioxygenase activity
Molecular function: 3-hydroxyanthranilate 3,4-dioxygenase activity; electron carrier activity; ferrous iron binding; oxygen binding
Process: metabolic process; oxidation reduction

References
PMID 14702039, PMID 15815621, PMID 15489334, PMID 7514594